SNORD104 (Homo sapiens): relations recorded in Comparative Toxicogenomics Database

SNORD104 is affected by DDT [PMID 25014179]; Lactic Acid [PMID 30851411]; Vincristine [PMID 23649840]; aflatoxin B1 [PMID 27153756]; all-trans-retinoic acid [PMID 21934132]; bisphenol A [PMID 29275510, 30245210, 30903817]; butan-1-ol [PMID 29432896]; cadmium atom [PMID 24376830]; cisplatin [PMID 27392435]; cyclosporin A [PMID 27989131]; ethanol [PMID 29432896]; methyl methanesulfonate [PMID 23649840]; methylisothiazolinone [PMID 31629900]; temozolomide [PMID 31758290]; valproic acid [PMID 25979313, 29154799]; versicolorin A [PMID 32106047].